Pentose phosphate pathway in Clostridioides difficile 630
Subsystem of Larocque2014 - Metabolic reconstruction of Clostridium difficile pathogenic strain 630 (iMLTC806cdf) (BioModels MODEL1409240004), a genome-scale metabolic model of Clostridioides difficile 630. It holds 21 reactions.

reaction | equation | compartment | EC | gene rule | PMID
gluconokinase | ATP + D-gluconate → ADP + 6-phospho-D-gluconate | cytosol | 2.7.1.12 | - | -
6-phospho-D-gluconate:NADP+ 2-oxidoreductase | NADP+ + 6-phospho-D-gluconate → CO2 + H+ + NADPH + D-ribulose-5-phosphate | cytosol | 1.1.1.44 | - | -
ribulose-phosphate 3-epimerase | D-ribulose-5-phosphate → D-xylulose-5-phosphate | cytosol | 5.1.3.1 | - | -
D-erythrose-4-phosphate:D-xylulose-5-phosphate glycolaldehyde transferase | D-xylulose-5-phosphate + D-erythrose-4-phosphate → D-fructose-6-phosphate + D-glyceraldehyde-3-phosphate | cytosol | 2.2.1.1 | - | -
D-xylulose 5-phosphate D-glyceraldehyde-3-phosphate-lyase | phosphate + D-xylulose-5-phosphate → H2O + acetylphosphate + D-glyceraldehyde-3-phosphate | cytosol | 4.1.2.9 | - | -
phosphate acetyltransferase | acetyl-CoA + phosphate ⇌ CoA + acetylphosphate | cytosol | 2.3.1.8 | - | -
transketolase | D-xylulose-5-phosphate + D-ribose-5-phosphate → D-sedoheptulose-7-phosphate + D-glyceraldehyde-3-phosphate | cytosol | 2.2.1.1 | - | -
ribose-5-phosphate isomerase | D-ribulose-5-phosphate → D-ribose-5-phosphate | cytosol | 5.3.1.6 | - | -
ribose-phosphate diphosphokinase | ATP + D-ribose-5-phosphate → 5-phospho-alpha-D-ribose 1-diphosphate + AMP | cytosol | 2.7.6.1 | - | -
6-phospho-D-gluconate hydro-lyase | 6-phospho-D-gluconate → H2O + 2-dehydro-3-deoxy-D-gluconate-6-phosphate | cytosol | 4.2.1.12 | - | -
2-dehydro-3-deoxy-phosphogluconate aldolase | 2-dehydro-3-deoxy-D-gluconate-6-phosphate → pyruvate + D-glyceraldehyde-3-phosphate | cytosol | 4.1.2.14 | - | -
D-ribose 1,5-phosphomutase | alpha-D-ribose-1-phosphate → D-ribose-5-phosphate | cytosol | 5.4.2.7 | - | -
2-dehydro-3-deoxygluconokinase | ATP + 2-dehydro-3-deoxy-D-gluconate → ADP + 2-dehydro-3-deoxy-D-gluconate-6-phosphate | cytosol | 2.7.1.45 | - | -
sedoheptulose 1,7-bisphosphate 1-phosphohydrolase | H2O + sedoheptulose 1,7-bisphosphate → phosphate + D-sedoheptulose-7-phosphate | cytosol | 3.1.3.11 | - | -
ATP:(D)-glycerate 2-phosphotransferase | ATP + D-glycerate → ADP + 2-phospho-D-glycerate | cytosol | 2.7.1.165 | - | -
deoxyribokinase | ATP + deoxyribose → ADP + 2-deoxy-D-ribose-5-phosphate | cytosol | 2.7.1.15 | - | -
deoxyribose-phosphate aldolase | 2-deoxy-D-ribose-5-phosphate → acetaldehyde + D-glyceraldehyde-3-phosphate | cytosol | 4.1.2.4 | - | -
6-phosphogluconolactonase | H2O + 6-phospho-D-glucono-1,5-lactone → 6-phospho-D-gluconate | cytosol | 3.1.1.31 | - | -
ribokinase | ATP + D-ribose → ADP + D-ribose-5-phosphate | cytosol | 2.7.1.15 | - | -
phosphopentomutase | 2-deoxy-alpha-D-ribose 1-phosphate → 2-deoxy-D-ribose-5-phosphate | cytosol | 5.4.2.7 | - | -
D-glucose:ubiquinone oxidoreductase | beta-D-glucose + ubiquinone-8 → ubiquinol-8 + D-glucono-1,5-lactone | cytosol | 1.1.5.2 | - | -